Target: ACTBL2
Organism: Homo sapiens
Identifier: Q562R1
Protein name: Beta-actin-like protein 2

Regulation collected from pathway and interaction resources:
AR (Androgen receptor) regulates transcription of ACTBL2 [HTRIdb; PMID 20610535]
FOXP3 (Forkhead box protein P3) regulates transcription of ACTBL2 [HTRIdb; PMID 20554955]

Intercellular roles and location: ecm, extracellular, intracellular